sintGEM: Biosynthesis of unsaturated fatty acids
Organism: Sungouiella intermedia
77 reactions and 10 genes.

1. acetyl-CoA C-acyltransferase (palmitoyl-CoA) (r_0100), EC 2.3.1.16
   3-oxooctadecanoyl-CoA + coenzyme A -> acetyl-CoA + palmitoyl-CoA  (peroxisome)
   Genes: YIL160C [Seq_4462]

2. acyl-CoA oxidase (hexadecanoyl-CoA) (r_0123), EC 1.3.3.6
   oxygen + palmitoyl-CoA -> hexadec-2-enoyl-CoA + hydrogen peroxide  (peroxisome)
   Genes: YGL205W [Seq_2351] or YGL205W [Seq_73]

3. peroxisomal acyl-CoA thioesterase (r_0847), EC 3.1.2.2
   H2O + palmitoyl-CoA -> coenzyme A + H+ + palmitate  (peroxisome)
   Genes: YJR019C [Seq_126] or YJR019C [Seq_2848] or YJR019C [Seq_4716]
   Evidence: PMID 10092594

4. acetyl-CoA C-acyltransferase (tetracosanoyl-CoA) (r_0101), EC 2.3.1.16
   3-oxohexacosanoyl-CoA + coenzyme A -> acetyl-CoA + tetracosanoyl-CoA  (peroxisome)
   Genes: YIL160C [Seq_4462]

5. acyl-CoA oxidase (tetracosanoyl-CoA) (r_2241), EC 1.3.3.6
   oxygen + tetracosanoyl-CoA -> hydrogen peroxide + trans-tetracos-2-enoyl-CoA  (peroxisome)
   Genes: YGL205W [Seq_2351] or YGL205W [Seq_73]
   Evidence: PMID 12697341

6. acetyl-CoA C-acyltransferase (myristoyl-CoA) (r_0102), EC 2.3.1.16
   3-oxopalmitoyl-CoA + coenzyme A -> acetyl-CoA + myristoyl-CoA  (peroxisome)
   Genes: YIL160C [Seq_4462]

7. acyl-CoA oxidase (tetradecanoyl-CoA) (r_0125), EC 1.3.3.6
   myristoyl-CoA + oxygen -> hydrogen peroxide + trans-tetradec-2-enoyl-CoA  (peroxisome)
   Genes: YGL205W [Seq_2351] or YGL205W [Seq_73]

8. peroxisomal acyl-CoA thioesterase (r_0848), EC 3.1.2.2
   H2O + myristoyl-CoA -> coenzyme A + H+ + myristate  (peroxisome)
   Genes: YJR019C [Seq_126] or YJR019C [Seq_2848] or YJR019C [Seq_4716]
   Evidence: PMID 10092594

9. acetyl-CoA C-acyltransferase (lauroyl-CoA) (r_0105), EC 2.3.1.16
   3-oxotetradecanoyl-CoA + coenzyme A -> acetyl-CoA + lauroyl-CoA  (peroxisome)
   Genes: YIL160C [Seq_4462]

10. acyl-CoA oxidase (dodecanoyl-CoA) (r_0121), EC 1.3.3.6
   lauroyl-CoA + oxygen -> hydrogen peroxide + trans-dodec-2-enoyl-CoA  (peroxisome)
   Genes: YGL205W [Seq_2351] or YGL205W [Seq_73]

11. peroxisomal acyl-CoA thioesterase (r_0845), EC 3.1.2.2
   H2O + lauroyl-CoA -> coenzyme A + H+ + laurate  (peroxisome)
   Genes: YJR019C [Seq_126] or YJR019C [Seq_2848] or YJR019C [Seq_4716]
   Evidence: PMID 10092594

12. acetyl-CoA C-acyltransferase (octanoyl-CoA) (r_0106), EC 2.3.1.16
   3-oxodecanoyl-CoA + coenzyme A -> acetyl-CoA + octanoyl-CoA  (peroxisome)
   Genes: YIL160C [Seq_4462]

13. peroxisomal acyl-CoA thioesterase (r_0850), EC 3.1.2.2
   H2O + octanoyl-CoA -> coenzyme A + H+ + octanoate  (peroxisome)
   Genes: YJR019C [Seq_126] or YJR019C [Seq_2848] or YJR019C [Seq_4716]
   Evidence: PMID 10092594

14. acyl-CoA oxidase (octanoyl-CoA) (r_2238), EC 1.3.3.6
   octanoyl-CoA + oxygen -> hydrogen peroxide + trans-oct-2-enoyl-CoA  (peroxisome)
   Genes: YGL205W [Seq_2351] or YGL205W [Seq_73]
   Evidence: PMID 12697341

15. acetyl-CoA C-acyltransferase (decanoyl-CoA) (r_0107), EC 2.3.1.16
   3-oxolauroyl-CoA + coenzyme A -> acetyl-CoA + decanoyl-CoA  (peroxisome)
   Genes: YIL160C [Seq_4462]

16. acyl-CoA oxidase (decanoyl-CoA) (r_0120), EC 1.3.3.6
   decanoyl-CoA + oxygen -> hydrogen peroxide + trans-dec-2-enoyl-CoA  (peroxisome)
   Genes: YGL205W [Seq_2351] or YGL205W [Seq_73]

17. peroxisomal acyl-CoA thioesterase (r_0844), EC 3.1.2.2
   decanoyl-CoA + H2O -> coenzyme A + decanoate + H+  (peroxisome)
   Genes: YJR019C [Seq_126] or YJR019C [Seq_2848] or YJR019C [Seq_4716]
   Evidence: PMID 10092594

18. acyl-CoA oxidase (hexacosanoyl-CoA) (r_0122), EC 1.3.3.6
   hexacosanoyl-CoA + oxygen -> hydrogen peroxide + trans-hexacos-2-enoyl-CoA  (peroxisome)
   Genes: YGL205W [Seq_2351] or YGL205W [Seq_73]

19. 3-oxoacyl-ACP reductase (3-hydroxybutanoyl-ACP) (r_2145), EC 1.1.1.100
   H+ + NADPH + acetoacetyl-ACP -> NADP(+) + 3-hydroxybutanoyl-ACP  (mitochondrion)
   Genes: YKL055C [Seq_589]
   Evidence: PMID 9388293

20. 3-oxoacyl-ACP reductase (3-hydroxyhexanoyl-ACP) (r_2146), EC 1.1.1.100
   H+ + NADPH + 3-oxo-hexanoyl-ACP -> NADP(+) + 3-hydroxyhexanoyl-ACP  (mitochondrion)
   Genes: YKL055C [Seq_589]
   Evidence: PMID 9388293

21. 3-oxoacyl-ACP reductase (3-hydroxyoctanoyl-ACP) (r_2147), EC 1.1.1.100
   H+ + NADPH + 3-oxo-octanoyl-ACP -> NADP(+) + 3-hydroxyoctanoyl-ACP  (mitochondrion)
   Genes: YKL055C [Seq_589]
   Evidence: PMID 9388293

22. B-ketoacyl-CoA reductase ((S)-3-hydroxytetradecanoyl-CoA) (r_2161), EC 1.1.1.330
   H+ + 3-oxotetradecanoyl-CoA + NADPH -> NADP(+) + (S)-3-hydroxytetradecanoyl-CoA  (endoplasmic reticulum membrane)
   Genes: YBR159W [Seq_1205]
   Evidence: PMID 22345606

23. B-hydroxyacyl-CoA dehydratase (trans-tetradec-2-enoyl-CoA) (r_2168), EC 4.2.1.134
   (S)-3-hydroxytetradecanoyl-CoA <-> H2O + trans-tetradec-2-enoyl-CoA  (endoplasmic reticulum membrane)
   Genes: YJL097W [Seq_1867]
   Evidence: PMID 22345606

24. trans-2-enoyl-CoA reductase (n-C14:0CoA) (r_2175), EC 1.3.1.93
   H+ + NADPH + trans-tetradec-2-enoyl-CoA -> myristoyl-CoA + NADP(+)  (endoplasmic reticulum membrane)
   Genes: YDL015C [Seq_1091]
   Evidence: PMID 22345606

25. B-ketoacyl-CoA reductase ((S)-3-hydroxypalmitoyl-CoA) (r_2162), EC 1.1.1.330
   H+ + 3-oxopalmitoyl-CoA + NADPH -> NADP(+) + (S)-3-hydroxypalmitoyl-CoA  (endoplasmic reticulum membrane)
   Genes: YBR159W [Seq_1205]
   Evidence: PMID 22345606

26. B-hydroxyacyl-CoA dehydratase (trans-hexadec-2-enoyl-CoA) (r_2169), EC 4.2.1.134
   (S)-3-hydroxypalmitoyl-CoA <-> H2O + trans-hexadec-2-enoyl-CoA  (endoplasmic reticulum membrane)
   Genes: YJL097W [Seq_1867]
   Evidence: PMID 22345606

27. trans-2-enoyl-CoA reductase (n-C16:0CoA) (r_2176), EC 1.3.1.93
   H+ + NADPH + trans-hexadec-2-enoyl-CoA -> palmitoyl-CoA + NADP(+)  (endoplasmic reticulum membrane)
   Genes: YDL015C [Seq_1091]
   Evidence: PMID 22345606

28. elongase II (3-oxooctadecanoyl-CoA) (r_2156), EC 2.3.1.199
   malonyl-CoA + H+ + palmitoyl-CoA -> carbon dioxide + coenzyme A + 3-oxooctadecanoyl-CoA  (endoplasmic reticulum membrane)
   Genes: YCR034W [Seq_339]
   Evidence: PMID 22345606

29. B-ketoacyl-CoA reductase (3-hydroxyoctadecanoyl-CoA) (r_2163), EC 1.1.1.330
   H+ + 3-oxooctadecanoyl-CoA + NADPH -> NADP(+) + 3-hydroxyoctadecanoyl-CoA  (endoplasmic reticulum membrane)
   Genes: YBR159W [Seq_1205]
   Evidence: PMID 22345606

30. B-hydroxyacyl-CoA dehydratase (trans-octadec-2-enoyl-CoA) (r_2170), EC 4.2.1.134
   3-hydroxyoctadecanoyl-CoA <-> H2O + trans-octadec-2-enoyl-CoA  (endoplasmic reticulum membrane)
   Genes: YJL097W [Seq_1867]
   Evidence: PMID 22345606

31. trans-2-enoyl-CoA reductase (n-C18:0CoA) (r_2177), EC 1.3.1.93
   H+ + NADPH + trans-octadec-2-enoyl-CoA -> stearoyl-CoA + NADP(+)  (endoplasmic reticulum membrane)
   Genes: YDL015C [Seq_1091]
   Evidence: PMID 22345606

32. elongase II or III (3-oxoicosanoyl-CoA) (r_2157), EC 2.3.1.199
   malonyl-CoA + H+ + stearoyl-CoA -> carbon dioxide + coenzyme A + 3-oxoicosanoyl-CoA  (endoplasmic reticulum membrane)
   Genes: YCR034W [Seq_339] or YLR372W [Seq_4134]
   Evidence: PMID 22345606

33. B-ketoacyl-CoA reductase (3-hydroxyicosanoyl-CoA) (r_2164), EC 1.1.1.330
   H+ + 3-oxoicosanoyl-CoA + NADPH -> NADP(+) + 3-hydroxyicosanoyl-CoA  (endoplasmic reticulum membrane)
   Genes: YBR159W [Seq_1205]
   Evidence: PMID 22345606

34. B-hydroxyacyl-CoA dehydratase (trans-icos-2-enoyl-CoA) (r_2171), EC 4.2.1.134
   3-hydroxyicosanoyl-CoA <-> H2O + trans-icos-2-enoyl-CoA  (endoplasmic reticulum membrane)
   Genes: YJL097W [Seq_1867]
   Evidence: PMID 22345606

35. trans-2-enoyl-CoA reductase (n-C20:0CoA) (r_2178), EC 1.3.1.93
   H+ + NADPH + trans-icos-2-enoyl-CoA -> icosanoyl-CoA + NADP(+)  (endoplasmic reticulum membrane)
   Genes: YDL015C [Seq_1091]
   Evidence: PMID 22345606

36. elongase II or III (3-oxodocosanoyl-CoA) (r_2158), EC 2.3.1.199
   malonyl-CoA + H+ + icosanoyl-CoA -> carbon dioxide + coenzyme A + 3-oxodocosanoyl-CoA  (endoplasmic reticulum membrane)
   Genes: YCR034W [Seq_339] or YLR372W [Seq_4134]
   Evidence: PMID 22345606

37. B-ketoacyl-CoA reductase (3-hydroxydocosanoyl-CoA) (r_2165), EC 1.1.1.330
   H+ + 3-oxodocosanoyl-CoA + NADPH -> NADP(+) + 3-hydroxydocosanoyl-CoA  (endoplasmic reticulum membrane)
   Genes: YBR159W [Seq_1205]
   Evidence: PMID 22345606

38. B-hydroxyacyl-CoA dehydratase (trans-docos-2-enoyl-CoA) (r_2172), EC 4.2.1.134
   3-hydroxydocosanoyl-CoA <-> H2O + trans-docos-2-enoyl-CoA  (endoplasmic reticulum membrane)
   Genes: YJL097W [Seq_1867]
   Evidence: PMID 22345606

39. trans-2-enoyl-CoA reductase (n-C22:0CoA) (r_2179), EC 1.3.1.93
   H+ + NADPH + trans-docos-2-enoyl-CoA -> docosanoyl-CoA + NADP(+)  (endoplasmic reticulum membrane)
   Genes: YDL015C [Seq_1091]
   Evidence: PMID 22345606

40. elongase II or III (3-oxotetracosanoyl-CoA) (r_2159), EC 2.3.1.199
   malonyl-CoA + H+ + docosanoyl-CoA -> carbon dioxide + coenzyme A + 3-oxotetracosanoyl-CoA  (endoplasmic reticulum membrane)
   Genes: YCR034W [Seq_339] or YLR372W [Seq_4134]
   Evidence: PMID 22345606

41. B-ketoacyl-CoA reductase (3-hydroxytetracosanoyl-CoA) (r_2166), EC 1.1.1.330
   H+ + 3-oxotetracosanoyl-CoA + NADPH -> NADP(+) + 3-hydroxytetracosanoyl-CoA  (endoplasmic reticulum membrane)
   Genes: YBR159W [Seq_1205]
   Evidence: PMID 22345606

42. B-hydroxyacyl-CoA dehydratase (trans-tetracos-2-enoyl-CoA) (r_2173), EC 4.2.1.134
   3-hydroxytetracosanoyl-CoA <-> H2O + trans-tetracos-2-enoyl-CoA  (endoplasmic reticulum membrane)
   Genes: YJL097W [Seq_1867]
   Evidence: PMID 22345606

43. trans-2-enoyl-CoA reductase (n-C24:0CoA) (r_2180), EC 1.3.1.93
   H+ + NADPH + trans-tetracos-2-enoyl-CoA -> tetracosanoyl-CoA + NADP(+)  (endoplasmic reticulum membrane)
   Genes: YDL015C [Seq_1091]
   Evidence: PMID 22345606

44. elongase III (3-oxohexacosanoyl-CoA) (r_2160), EC 2.3.1.199
   malonyl-CoA + H+ + tetracosanoyl-CoA -> carbon dioxide + coenzyme A + 3-oxohexacosanoyl-CoA  (endoplasmic reticulum membrane)
   Genes: YLR372W [Seq_4134]
   Evidence: PMID 22345606

45. B-ketoacyl-CoA reductase ((S)-3-hydroxyhexacosanoyl-CoA) (r_2167), EC 1.1.1.330
   H+ + 3-oxohexacosanoyl-CoA + NADPH -> NADP(+) + (S)-3-hydroxyhexacosanoyl-CoA  (endoplasmic reticulum membrane)
   Genes: YBR159W [Seq_1205]
   Evidence: PMID 22345606

46. B-hydroxyacyl-CoA dehydratase (trans-hexacos-2-enoyl-CoA) (r_2174), EC 4.2.1.134
   (S)-3-hydroxyhexacosanoyl-CoA <-> H2O + trans-hexacos-2-enoyl-CoA  (endoplasmic reticulum membrane)
   Genes: YJL097W [Seq_1867]
   Evidence: PMID 22345606

47. trans-2-enoyl-CoA reductase (n-C26:0CoA) (r_2181), EC 1.3.1.93
   H+ + NADPH + trans-hexacos-2-enoyl-CoA -> NADP(+) + hexacosanoyl-CoA  (endoplasmic reticulum membrane)
   Genes: YDL015C [Seq_1091]
   Evidence: PMID 22345606

48. stearoyl-CoA desaturase (n-C18:0CoA -> n-C18:1CoA), ER membrane (r_2183), EC 1.14.19.1
   H+ + stearoyl-CoA + oxygen + NADH -> 2 H2O + NAD + oleoyl-CoA  (endoplasmic reticulum membrane)
   Genes: YGL055W [Seq_3807]
   Evidence: PMID 22345606

49. palmitoyl-CoA desaturase (n-C16:0CoA -> n-C16:1CoA), ER membrane (r_2182), EC 1.14.19.1
   H+ + palmitoyl-CoA + oxygen + NADH -> 2 H2O + palmitoleoyl-CoA(4-) + NAD  (endoplasmic reticulum membrane)
   Genes: YGL055W [Seq_3807]
   Evidence: PMID 22345606

50. peroxisomal acyl-CoA thioesterase (16:1) (r_2234), EC 3.1.2.2
   H2O + palmitoleoyl-CoA(4-) -> coenzyme A + H+ + palmitoleate  (peroxisome)
   Genes: YJR019C [Seq_126] or YJR019C [Seq_2848] or YJR019C [Seq_4716]
   Evidence: PMID 16490786

51. peroxisomal acyl-CoA thioesterase (18:1) (r_2235), EC 3.1.2.2
   H2O + oleoyl-CoA -> coenzyme A + H+ + oleate  (peroxisome)
   Genes: YJR019C [Seq_126] or YJR019C [Seq_2848] or YJR019C [Seq_4716]
   Evidence: PMID 16490786

52. acyl-CoA oxidase (palmitoleoyl-CoA) (r_2242), EC 1.3.3.6
   oxygen + palmitoleoyl-CoA(4-) -> hydrogen peroxide + trans-2,cis-9-hexadecadienoyl-CoA  (peroxisome)
   Genes: YGL205W [Seq_2351] or YGL205W [Seq_73]
   Evidence: PMID 12697341

53. acyl-CoA oxidase (oleoyl-CoA) (r_2245), EC 1.3.3.6
   oleoyl-CoA + oxygen -> hydrogen peroxide + trans-2,cis-9-octadecadienoyl-CoA  (peroxisome)
   Genes: YGL205W [Seq_2351] or YGL205W [Seq_73]
   Evidence: PMID 12697341

54. acetyl-CoA C-acyltransferase (acetyl-CoA) (r_2283), EC 2.3.1.16
   coenzyme A + acetoacetyl-CoA -> 2 acetyl-CoA  (peroxisome)
   Genes: YIL160C [Seq_4462]
   Evidence: PMID 12697341

55. acetyl-CoA C-acyltransferase (butanoyl-CoA) (r_2284), EC 2.3.1.16
   coenzyme A + 3-oxohexanoyl-CoA -> acetyl-CoA + butanoyl-CoA  (peroxisome)
   Genes: YIL160C [Seq_4462]
   Evidence: PMID 12697341

56. peroxisomal acyl-CoA thioesterase (4:0) (r_2232), EC 3.1.2.2
   H2O + butanoyl-CoA -> coenzyme A + H+ + butyrate  (peroxisome)
   Genes: YJR019C [Seq_126] or YJR019C [Seq_2848] or YJR019C [Seq_4716]
   Evidence: PMID 16490786

57. acyl-CoA oxidase (butanoyl-CoA) (r_2236), EC 1.3.3.6
   oxygen + butanoyl-CoA -> hydrogen peroxide + but-2-enoyl-CoA  (peroxisome)
   Genes: YGL205W [Seq_2351] or YGL205W [Seq_73]
   Evidence: PMID 12697341

58. acetyl-CoA C-acyltransferase (hexanoyl-CoA) (r_2285), EC 2.3.1.16
   coenzyme A + 3-oxooctanoyl-CoA -> acetyl-CoA + hexanoyl-CoA  (peroxisome)
   Genes: YIL160C [Seq_4462]
   Evidence: PMID 12697341

59. peroxisomal acyl-CoA thioesterase (6:0) (r_2233), EC 3.1.2.2
   H2O + hexanoyl-CoA -> coenzyme A + H+ + hexanoate  (peroxisome)
   Genes: YJR019C [Seq_126] or YJR019C [Seq_2848] or YJR019C [Seq_4716]
   Evidence: PMID 16490786

60. acyl-CoA oxidase (hexanoyl-CoA) (r_2237), EC 1.3.3.6
   oxygen + hexanoyl-CoA -> hydrogen peroxide + trans-hex-2-enoyl-CoA  (peroxisome)
   Genes: YGL205W [Seq_2351] or YGL205W [Seq_73]
   Evidence: PMID 12697341

61. acetyl-CoA C-acyltransferase (stearoyl-CoA) (r_2286), EC 2.3.1.16
   coenzyme A + 3-oxoicosanoyl-CoA -> acetyl-CoA + stearoyl-CoA  (peroxisome)
   Genes: YIL160C [Seq_4462]
   Evidence: PMID 12697341

62. acyl-CoA oxidase (octadecanoyl-CoA) (r_0124), EC 1.3.3.6
   oxygen + stearoyl-CoA -> hydrogen peroxide + trans-octadec-2-enoyl-CoA  (peroxisome)
   Genes: YGL205W [Seq_2351] or YGL205W [Seq_73]

63. peroxisomal acyl-CoA thioesterase (r_0849), EC 3.1.2.2
   H2O + stearoyl-CoA -> coenzyme A + H+ + stearate  (peroxisome)
   Genes: YJR019C [Seq_126] or YJR019C [Seq_2848] or YJR019C [Seq_4716]
   Evidence: PMID 10092594

64. acetyl-CoA C-acyltransferase (icosanoyl-CoA) (r_2287), EC 2.3.1.16
   coenzyme A + 3-oxodocosanoyl-CoA -> acetyl-CoA + icosanoyl-CoA  (peroxisome)
   Genes: YIL160C [Seq_4462]
   Evidence: PMID 12697341

65. acyl-CoA oxidase (icosanoyl-CoA) (r_2239), EC 1.3.3.6
   oxygen + icosanoyl-CoA -> hydrogen peroxide + trans-icos-2-enoyl-CoA  (peroxisome)
   Genes: YGL205W [Seq_2351] or YGL205W [Seq_73]
   Evidence: PMID 12697341

66. acetyl-CoA C-acyltransferase (docosanoyl-CoA) (r_2288), EC 2.3.1.16
   coenzyme A + 3-oxotetracosanoyl-CoA -> acetyl-CoA + docosanoyl-CoA  (peroxisome)
   Genes: YIL160C [Seq_4462]
   Evidence: PMID 12697341

67. acyl-CoA oxidase (docosanoyl-CoA) (r_2240), EC 1.3.3.6
   oxygen + docosanoyl-CoA -> hydrogen peroxide + trans-docos-2-enoyl-CoA  (peroxisome)
   Genes: YGL205W [Seq_2351] or YGL205W [Seq_73]
   Evidence: PMID 12697341

68. acetyl-CoA C-acyltransferase (cis-tetradec-7-enoyl-CoA) (r_2289), EC 2.3.1.16
   coenzyme A + 3-oxo-cis-hexadec-9-enoyl-CoA -> acetyl-CoA + cis-tetradec-7-enoyl-CoA  (peroxisome)
   Genes: YIL160C [Seq_4462]
   Evidence: PMID 12697341

69. acyl-CoA oxidase (cis-tetradec-7-enoyl-CoA) (r_2243), EC 1.3.3.6
   oxygen + cis-tetradec-7-enoyl-CoA -> hydrogen peroxide + trans-2,cis-7-tetradecadienoyl-CoA  (peroxisome)
   Genes: YGL205W [Seq_2351] or YGL205W [Seq_73]
   Evidence: PMID 12697341

70. acetyl-CoA C-acyltransferase (cis-dodec-5-enoyl-CoA) (r_2290), EC 2.3.1.16
   coenzyme A + 3-oxo-cis-tetradec-7-enoyl-CoA -> acetyl-CoA + cis-dodec-5-enoyl-CoA  (peroxisome)
   Genes: YIL160C [Seq_4462]
   Evidence: PMID 12697341

71. acyl-CoA oxidase (cis-dodec-5-enoyl-CoA) (r_2244), EC 1.3.3.6
   oxygen + cis-dodec-5-enoyl-CoA -> hydrogen peroxide + trans-2,cis-5-dodecadienoyl-CoA  (peroxisome)
   Genes: YGL205W [Seq_2351] or YGL205W [Seq_73]
   Evidence: PMID 12697341

72. acetyl-CoA C-acyltransferase (cis-dec-3-enoyl-CoA) (r_2291), EC 2.3.1.16
   coenzyme A + 3-oxo-cis-dodec-5-enoyl-CoA -> acetyl-CoA + cis-dec-3-enoyl-CoA  (peroxisome)
   Genes: YIL160C [Seq_4462]
   Evidence: PMID 12697341

73. acetyl-CoA C-acyltransferase (cis-hexadec-7-enoyl-CoA) (r_2292), EC 2.3.1.16
   coenzyme A + 3-oxo-cis-octadec-9-enoyl-CoA -> acetyl-CoA + cis-hexadec-7-enoyl-CoA  (peroxisome)
   Genes: YIL160C [Seq_4462]
   Evidence: PMID 12697341

74. acyl-CoA oxidase (cis-hexadec-7-enoyl-CoA) (r_2246), EC 1.3.3.6
   oxygen + cis-hexadec-7-enoyl-CoA -> hydrogen peroxide + trans-2,cis-7-hexadecadienoyl-CoA  (peroxisome)
   Genes: YGL205W [Seq_2351] or YGL205W [Seq_73]
   Evidence: PMID 12697341

75. acetyl-CoA C-acyltransferase (cis-tetradec-5-enoyl-CoA) (r_2293), EC 2.3.1.16
   coenzyme A + 3-oxo-cis-hexadec-7-enoyl-CoA -> acetyl-CoA + cis-tetradec-5-enoyl-CoA  (peroxisome)
   Genes: YIL160C [Seq_4462]
   Evidence: PMID 12697341

76. acyl-CoA oxidase (cis-tetradec-5-enoyl-CoA) (r_2247), EC 1.3.3.6
   oxygen + cis-tetradec-5-enoyl-CoA -> hydrogen peroxide + trans-2,cis-5-tetradecadienoyl-CoA  (peroxisome)
   Genes: YGL205W [Seq_2351] or YGL205W [Seq_73]
   Evidence: PMID 12697341

77. acetyl-CoA C-acyltransferase (cis-dodec-3-enoyl-CoA) (r_2294), EC 2.3.1.16
   coenzyme A + 3-oxo-cis-tetradec-5-enoyl-CoA -> acetyl-CoA + cis-dodec-3-enoyl-CoA  (peroxisome)
   Genes: YIL160C [Seq_4462]
   Evidence: PMID 12697341

Genes: YIL160C, YGL205W, YJR019C, YKL055C, YCR034W, YLR372W, YBR159W, YJL097W, YDL015C, YGL055W